Regulated operon: yhdJ
Organism: Bacillus subtilis 168
Source: DBTBS 4.1

Genes
Genes Synonyms Direction Genome position Function COG ID
yhdJ
+ 1027774..1028202

 

Operon evidence: Genome analysis
Reference: Genbank Y14082

Promoters

No Data

Terminator

Terminator sequence Absolute position Position from stop codon Free energy [kcal/mol] Downstream of
AAAAAGACGCCTGAAAAGGCGTCTTTTTTAAAAGCCAA
     >>>>>>>    <<<<<<<
1028211..1028228
9..26
-15.9
yhdJ
